# Sulfotransferase 1A2 (gene SULT1A2, UniProt P50226, HMDBP00350, locus 16p12.1); also called Aryl sulfotransferase 2, P-PST 2, Phenol sulfotransferase 2, Phenol-sulfating phenol sulfotransferase 2, ST1A2

Organism: Homo sapiens
Type: enzyme
EC: 2.8.2.1
Location: Cytoplasm
General function: Involved in sulfotransferase activity
Specific function: Sulfotransferase that utilizes 3'-phospho-5'-adenylyl sulfate (PAPS) as sulfonate donor to catalyze the sulfate conjugation of catecholamines, phenolic drugs and neurotransmitters. Is also responsible for the sulfonation and activation of minoxidil. Mediates the metabolic activation of carcinogenic N-hydroxyarylamines to DNA binding products and could so participate as modulating factor of cancer risk.
Domains: Sulfotransfer_1 (PF00685)

## Reactions
Phosphoadenosine phosphosulfate + a phenol = Adenosine 3',5'-diphosphate + an aryl sulfate (experimental data)
reaction R01242 (experimental data)

## Associated metabolites
Phenol; Adenosine 3',5'-diphosphate; Phosphoadenosine phosphosulfate; Phenol sulphate

## Pathways
Chemical carcinogenesis - DNA adducts (map05204); Sulfur metabolism (map00920)

## Gene Ontology
Biological process: phenol-containing compound metabolic process; steroid metabolic process; 3'-phosphoadenosine 5'-phosphosulfate metabolic process; catecholamine metabolic process; sulfation; amine biosynthetic process; xenobiotic metabolic process
Cellular component: cytosol
Function: sulfotransferase activity; transferase activity, transferring sulfur-containing groups; catalytic activity; transferase activity
Molecular function: aryl sulfotransferase activity; flavonol 3-sulfotransferase activity

## References
PMID 15489334, PMID 19608861, PMID 15616553, PMID 7581483, PMID 8033246, PMID 8912648, PMID 10762004, PMID 8697101, PMID 8661000, PMID 9119390, PMID 7889867, PMID 12477932